Molecular pathways of novel emerging targets in NSCLC and agents in clinical development
Novel Emerging Molecular Targets in Non-Small Cell Lung Cancer. Sara Elena Rebuzzi, et al. Int J Mol Sci. 2021 Mar;22(5):2625. PMC7961376, F1

Molecular pathways of novel emerging targets in NSCLC and agents in clinical development. Several molecular pathways are physiologically activated by the interactions between circulating growth factors (colored circles) and trans-membrane receptors (colored sticks crossing the cell membrane), which result in the downstream activation of intracellular proteins (colored ovoids) associated with cell proliferation, increased aggressiveness, or immune escape. The details for each individual pathway are described in the appropriate paragraphs. Molecular alterations (e.g., gene fusions) potentially associated with tumorigenesis are reported next to the relevant molecule. When available, investigational agents able to inhibit specific pathways are reported (blank boxes), with reference to the specifically targeted molecule or interaction.

Text mining of the figure suggests these Homo sapiens genes: GDNF, NRTN, ARTN, PSPN, NGF, HGF, CDH1, NTRK1, NTRK2, NTRK3, RET, KRAS, MTOR, RHO, PTEN, CDK6, CDK4
